mir-71 (WB:WBGene00003299)
GO-CAM causal activity model. Organism: Caenorhabditis elegans.

Annotated activities:
- mir-71 has mRNA 3'-UTR binding; input tir-1 [mutant phenotype: PMID 22876200]
- mir-71 acts in miRNA-mediated post-transcriptional gene silencing (input tir-1) [mutant phenotype: PMID 22876200]
- mir-71 acts in positive regulation of protein localization to nucleus (input daf-16) [mutant phenotype: PMID 22482727]
- mir-71 acts in determination of left/right asymmetry in nervous system [mutant phenotype: PMID 22876200]
- mir-71 acts in determination of adult lifespan [mutant phenotype: PMID 25746291]
- mir-71 acts in response to heat [mutant phenotype: PMID 25746291]
- mir-71 acts in response to oxidative stress [mutant phenotype: PMID 22482727]
Other statements:
- mir-71 (part of RISC complex) [curator inference: PMID 22876200]